MNXR139857: ATP:valienone 7-phosphotransferase

Reaction: H(+) (MNXM1) + ADP (MNXM40333) + valienone 7-phosphate (MNXM9225) = ATP (MNXM3) + valienone (MNXM9224)
Mass and charge balanced.
EC numbers: 2.7.1.214 (C7-cyclitol 7-kinase)

The same reaction in each source database:
- KEGG R11234 (ATP:valienone 7-phosphotransferase): Valienone + ATP <=> Valienone 7-phosphate + ADP
- MetaCyc RXN-9144: valienone + ATP => H+ + valienone 7-phosphate + ADP
- Rhea 49420: valienone + ATP = valienone 7-phosphate + ADP + H(+)
- ModelSEED rxn25389 (RXN-9144.c): ATP + valienone = ADP + H+ + valienone-7-phosphate
